Citrate synthase, mitochondrial (CS, UniProt O75390)

Organism: Homo sapiens
EC: 2.3.3.1
Copies in the complex: 2

Reactions catalysed:
Acetyl-CoA + Water + Oxalacetic acid => Citric acid + Coenzyme A